Pathway figure: Cyclophosphamide metabolic pathway
Paper: Post-Transplant Cyclophosphamide for the Prevention of Graft-vs.-Host Disease in Allogeneic Hematopoietic Cell Transplantation: A Guide to Management for the Advanced Practitioner. Ekaterina Kachur, et al. J Adv Pract Oncol. 2023 Sep;14(6):NA. PMC10558021, F2
Candidate Homo sapiens genes, from OCR of the figure and alias matching: CYP3A4, CYP2B6, CYP2C9, CYP2C19, CYP3A5

Caption: Cyclophosphamide metabolic pathway. Cyclophosphamide activation is mediated by the cytochrome P450 isoenzymes, and involves its conversion to 4-hydroxy cyclophosphamide. This metabolite partially tautomerizes into aldophosphamide, which undergoes non-enzymatic degradation into phosphoramide and acrolein. Phosphoramide is responsible for DNA cross-linking (cytotoxicity), acrolein for bladder toxicity. Both are detoxified or inactivated by glutathione transferase. Alternatively, aldophosphamide may be oxidized by aldehyde dehydrogenase to inactive carboxyphosphamide.ALDH = aldehyde dehydrogenase; GST = glutathione transferase.
